# Ceramide synthases
Organism: Homo sapiens
Source: HGNC, mainclass

Members (6):
1. CERS1, CERS2, CERS3, CERS4, CERS5, CERS6